# inner membrane lipoprotein DcrB
KEGG ortholog K27311
Symbol: dcrB

## Genes in model organisms
* Escherichia coli K-12 MG1655: dcrB
